Curated chemical-gene interactions, Comparative Toxicogenomics Database
Organism: organism not stated

The compound results in decreased activity of protein:
- SP1 (PMID 15690306)

Compound: Plicamycin (MeSH D008926)
